Deferiprone
Homo sapiens, Comparative Toxicogenomics Database, MeSH D000077543

Deferiprone results in increased expression of mRNA:
- FXN (PMID 23418481)
- TF (PMID 9763218)

Deferiprone results in increased expression of protein:
- FXN (PMID 23418481)
- TF (PMID 9763218)

Interactions in context:
- Deferiprone inhibits the reaction [[Iron-Dextran Complex results in increased abundance of Iron] which results in increased expression of BAX protein] (PMID 33285147)
- Deferiprone inhibits the reaction [[Iron-Dextran Complex results in increased abundance of Iron] which results in decreased expression of BCL2 protein] (PMID 33285147)
- Deferiprone inhibits the reaction [[Iron-Dextran Complex results in increased abundance of Iron] which results in increased expression of CACNA1C protein] (PMID 33285147)
- Deferiprone inhibits the reaction [[Iron-Dextran Complex results in increased abundance of Iron] which results in increased expression of and results in increased cleavage of CASP3 protein] (PMID 33285147)
- Deferiprone inhibits the reaction [TNF protein results in increased expression of CCL2 mRNA] (PMID 14576080)
- Deferiprone inhibits the reaction [[Iron-Dextran Complex results in increased abundance of Iron] which results in increased phosphorylation of CHUK protein] (PMID 33285147)
- Deferiprone inhibits the reaction [[Iron-Dextran Complex results in increased abundance of Iron] which results in increased expression of FTH1 protein] (PMID 33285147)
- Deferiprone inhibits the reaction [[Iron-Dextran Complex results in increased abundance of Iron] which results in increased phosphorylation of MAPK1 protein] (PMID 33285147)
- Deferiprone inhibits the reaction [[Iron-Dextran Complex results in increased abundance of Iron] which results in increased phosphorylation of MAPK3 protein] (PMID 33285147)
- Deferiprone inhibits the reaction [[Iron-Dextran Complex results in increased abundance of Iron] which results in increased phosphorylation of NFKBIA protein] (PMID 33285147)
- Deferiprone inhibits the reaction [[Iron-Dextran Complex results in increased abundance of Iron] which affects the localization of RELA protein] (PMID 33285147)
- Deferiprone inhibits the reaction [[Iron-Dextran Complex results in increased abundance of Iron] which results in increased expression of SLC11A2 protein] (PMID 33285147)
- Deferiprone inhibits the reaction [[Iron-Dextran Complex results in increased abundance of Iron] which results in increased expression of TFRC protein] (PMID 33285147)

Effects on cell and tissue processes:
- Deferiprone inhibits the reaction [9,10-phenanthrenequinone results in increased apoptotic process], in Lung, Epithelial Cells, Cell Line, Tumor (PMID 15629867)
- Deferiprone inhibits the reaction [Calcimycin results in increased apoptotic process], in Bronchi, Epithelial Cells, Cell Line (PMID 26419736)
- Deferiprone inhibits the reaction [[ferrous sulfate analog results in increased abundance of Iron] inhibits the reaction [Calcimycin results in increased apoptotic process]], in Bronchi, Epithelial Cells, Cell Line (PMID 26419736)
- Deferiprone inhibits the reaction [[Iron-Dextran Complex results in increased abundance of Iron] which results in increased apoptotic process], in Retinal Pigment Epithelium, Cell Line (PMID 33285147)
- Deferiprone inhibits the reaction [[Particulate Matter results in increased abundance of Iron] inhibits the reaction [Calcimycin results in increased apoptotic process]], in Bronchi, Epithelial Cells, Cell Line (PMID 26419736)
- Deferiprone results in decreased cell cycle, in Liver, Cell Line, Tumor, Hep G2 Cells (PMID 9763218)
- Deferiprone results in decreased cell population proliferation, in Liver, Cell Line, Tumor, Hep G2 Cells (PMID 9763218)
- Deferiprone inhibits the reaction [[Iron-Dextran Complex results in increased abundance of Iron] which results in decreased cellular metabolic process], in Retinal Pigment Epithelium, Cell Line (PMID 33285147)
- Deferiprone inhibits the reaction [[Iron-Dextran Complex results in increased abundance of Iron] which results in increased iron import into cell], in Retinal Pigment Epithelium, Cell Line (PMID 33285147)
- Deferiprone inhibits the reaction [[[Iron-Dextran Complex results in increased abundance of Iron] which affects protein import into nucleus] which results in increased import of RELA protein], in Retinal Pigment Epithelium, Cell Line (PMID 33285147)
